MNXR147342: D-Glucurono-6,2-lactone lactonohydrolase

Reaction: D-glucuronate (MNXM1105765) + H(+) (MNXM1) = D-glucurono-6,2-lactone (MNXM726220) + H2O (WATER)
Mass and charge balanced.
Compounds:
- D-glucuronate (MNXM1105765; chebi:58720), C6H9O7, charge -1, SMILES O=C([O-])[C@H]1OC(O)[C@H](O)[C@@H](O)[C@@H]1O
- H(+) (MNXM1; mnx:PROTON), H, charge 1, SMILES [H+]
- D-glucurono-6,2-lactone (MNXM726220; chebi:17039), C6H8O6, charge 0, SMILES O=C[C@H]1OC(=O)[C@@H](O)[C@@H](O)[C@@H]1O
- H2O (WATER; mnx:WATER), H2O, charge 0, SMILES [H]O[H]
EC numbers: 3.1.1.19 (uronolactonase)

The same reaction in each source database:
- MetaCyc URONOLACTONASE-RXN: H2O + D-glucurono-6,2-lactone => D-glucopyranuronate + H+
- Rhea 13337: D-glucurono-6,2-lactone + H2O = D-glucuronate + H(+)
- ModelSEED rxn01082 (D-Glucurono-6,2-lactone lactonohydrolase; R01484): H2O + D-Glucurono-6,2-lactone = H+ + Glucuronate
